Reaction: 2-(alpha-Hydroxyethyl)thiamine diphosphate + Enzyme N6-(lipoyl)lysine <=> [Dihydrolipoyllysine-residue acetyltransferase] S-acetyldihydrolipoyllysine + Thiamin diphosphate
KEGG reaction R03270

[Equation]
2-(alpha-Hydroxyethyl)thiamine diphosphate + Enzyme N6-(lipoyl)lysine <=> [Dihydrolipoyllysine-residue acetyltransferase] S-acetyldihydrolipoyllysine + Thiamin diphosphate

[Compounds]
- Thiamin diphosphate (C00068, C12H19N4O7P2S)
- 2-(alpha-Hydroxyethyl)thiamine diphosphate (C05125, C14H23N4O8P2S)
- Enzyme N6-(lipoyl)lysine (C15972, C8H14NOS2R)
- [Dihydrolipoyllysine-residue acetyltransferase] S-acetyldihydrolipoyllysine (C16255, C10H18NO2S2R)

[Substrate-product pairs]
- Thiamin diphosphate / 2-(alpha-Hydroxyethyl)thiamine diphosphate (RC00027)
- Enzyme N6-(lipoyl)lysine / [Dihydrolipoyllysine-residue acetyltransferase] S-acetyldihydrolipoyllysine (RC00627)
- 2-(alpha-Hydroxyethyl)thiamine diphosphate / [Dihydrolipoyllysine-residue acetyltransferase] S-acetyldihydrolipoyllysine (RC02882)

[Pathways]
- Glycolysis / Gluconeogenesis (map00010)
- Citrate cycle (TCA cycle) (map00020)
- Pyruvate metabolism (map00620)
- Lipoic acid metabolism (map00785)

[Modules]
- Pyruvate oxidation, pyruvate => acetyl-CoA (M00307)

[Enzymes]
- pyruvate dehydrogenase (acetyl-transferring) (EC 1.2.4.1)

[Orthologs]
- pyruvate dehydrogenase E1 component subunit alpha (PDHA, pdhA, K00161): human PDHA1, PDHA2; budding yeast PDA1; Arabidopsis PDH-E1_ALPHA, IAR4, E1_ALPHA
- pyruvate dehydrogenase E1 component subunit beta (PDHB, pdhB, K00162): human PDHB; budding yeast PDB1; Arabidopsis PDH-E1_BETA, AT2G34590, MAB1
- pyruvate dehydrogenase E1 component (aceE, K00163): E. coli aceE

[Comment]
- 2-oxoglutarate dehydrogenase complex: pyruvate dehydrogenase (see R01699)
- the second step of two-step reaction (R01699 or R00014+R03270)
- following after R00014
